CD28 signaling ( CD4 T cell receptor signaling (NF-kB cascade) )

Organism: Homo sapiens
Source: INOH (Pathway Commons 12) IEV_0001479

Evidence (PubMed): 14647476, 17098202, 11406365

Steps in order:

Step 1: Binding
Inputs: CD80/CD86 [extracellular] + CD28 dimer {form 2} [integral component of plasma membrane]
Outputs: CD28:CD80/CD86 [plasma membrane]
Where:
  CD80/CD86: any of CD86, CD80
  CD28 dimer {form 2} = complex of CD28, CD28
  CD28: any of CD28
  CD28:CD80/CD86 = complex of CD80/CD86, CD28 dimer {form 2}
Evidence (PubMed): 14647476, 17098202
Leads to: step 3, step 2

Step 2: Phosphorylation reaction
Inputs: CD28
Outputs: CD28_pY {phosphorylated at 191}
Location: integral component of plasma membrane
Catalysed by: Lck [extrinsic component of cytoplasmic side of plasma membrane]
Where:
  CD28_pY: any of CD28
  Lck: any of LCK
Evidence (PubMed): 14647476, 7568038, 8673699
Leads to: step 4

Step 3: Phosphorylation reaction
Inputs: CD28
Outputs: CD28_pY {phosphorylated at 191}
Location: integral component of plasma membrane
Catalysed by: Fyn [extrinsic component of cytoplasmic side of plasma membrane]
Where:
  Fyn: any of FYN
Evidence (PubMed): 14647476, 7568038, 8673699
Leads to: step 4

Step 4: Binding
Inputs: PI3K {form 1} [cytosol] + CD28:CD80/CD86 [plasma membrane]
Outputs: CD28:CD80/CD86:PI3K [plasma membrane]
Where:
  PI3K {form 1} = complex of p85, p110
  p85: any of PIK3R1, PIK3R2
  p110: any of PIK3CD, PIK3CB, PIK3CA
  CD28:CD80/CD86:PI3K = complex of CD28:CD80/CD86, PI3K {form 1}
Evidence (PubMed): 14647476, 17098202, 8673699, 11406365
Leads to: step 5

Step 5: Phosphorylation reaction
Inputs: PIP2
Outputs: PIP3
Location: plasma membrane (intrinsic to internal side of plasmamembrane)
Catalysed by: p110 [cytosol]
Where:
  PIP2 = 1-phosphatidyl-1D-myo-inositol 4,5-bisphosphate
  PIP3 = 1-phosphatidyl-1D-myo-inositol 3,4,5-trisphosphate
Evidence (PubMed): 17098202, 11406365
Leads to: step 6, step 7

Step 6: Binding
Inputs: PIP3 [plasma membrane (intrinsic to internal side of plasmamembrane)] + PDK1 [cytosol]
Outputs: PIP3:PDK1 {form 1} [plasma membrane]
Where:
  PDK1: family of Homo sapiens PDPK1; Caenorhabditis elegans pdk-1; Drosophila melanogaster Pdk1
  PIP3:PDK1 {form 1} = complex of PDK1, PIP3
Evidence (PubMed): 17098202, 11406365
Leads to: step 8

Step 7: Binding
Inputs: Akt [cytosol] + PIP3 [plasma membrane (intrinsic to internal side of plasmamembrane)]
Outputs: PIP3:Akt {form 1} [plasma membrane]
Where:
  Akt: family of Homo sapiens AKT1, AKT3, AKT2; Caenorhabditis elegans akt-1; Drosophila melanogaster Akt
  PIP3:Akt {form 1} = complex of PIP3, Akt
Evidence (PubMed): 17098202, 11406365
Leads to: step 8

Step 8: Phosphorylation reaction
Inputs: Akt
Outputs: Akt_p {phosphorylated at 308}
Location: extrinsic component of cytoplasmic side of plasma membrane
Catalysed by: PDK1
Where:
  Akt_p: family of Homo sapiens AKT1, AKT3, AKT2; Caenorhabditis elegans akt-1; Drosophila melanogaster Akt
Evidence (PubMed): 11406365

Genes (14): AKT1, AKT2, AKT3, CD28, CD80, CD86, FYN, LCK, PDPK1, PIK3CA, PIK3CB, PIK3CD, PIK3R1, PIK3R2
Caenorhabditis elegans genes: akt-1, pdk-1
Drosophila melanogaster genes: Akt, Pdk1